Automatic matches of the figure's words to Homo sapiens gene names (unchecked): ORAI1, STIM1, CRACR2A, SURF4, CDK1

Caption: Interacting partners and posttranslational modification of Orai1 and STIM1. (A) Schematic of Orai1. Orai1 has four transmembrane segments (TM1-TM4). It has two extracellular domains and the second extracellular domain between TM3 and TM4 contains the asparagine (N223) residue involved in glycosylation (indicated in blue). The TM1 lines the pore and the residues in TM1 involved in Ca2+ selectivity and gating are depicted. The TM3 does not line the pore, but affects ion selectivity by possible interaction with TM1. Subunits of Orai1 form CRAC channels, but the molecular stoichiometry of CRAC channels is still in question. Schematic depicts a dimeric form for convenience of drawing. Orai1 contains three intracellular domains including the N terminus (N-CC), intracellular loop (IC-LOOP), and C-terminal coiled-coil domain (C-CC) that are important for protein interactions and channel activation/inactivation. Known molecular interactors of Orai1 in these intracellular domains are summarized. The N terminus of Orai1 is phosphorylated by protein kinase C (PKC). (B) Schematic of STIM1. STIM1 contains Ca2+-binding EF hands and a sterile α motif (SAM) domain in the ER-luminal region, a single transmembrane segment, and a long cytoplasmic region. The cytoplasmic region has three coiled-coil domains, serine/proline-rich domain, and a polybasic segment at the C terminus. Proteins associating with each of these domains are indicated. The fragment of STIM1 (340-450) involved in Orai1 interaction/gating is indicated. Golli proteins interact with the cytoplasmic region of STIM1, but the detailed interaction domain is not determined (dotted line). Residues phosphorylated by extracellular signal-regulated kinase (ERK) and cyclin-dependent kinase (CDK1) are indicated.
Paper: Orai1-NFAT Signalling Pathway Triggered by T Cell Receptor Stimulation. Sonal Srikanth, et al. Mol Cells. 2013 Mar 31;35(3):182-194. PMC3887911, F3
Pathway figure: Interacting partners and posttranslational modification of Orai1 and STIM1
